Pathway figure: Genetic and Metabolite Variability in One-Carbon Metabolism Applied to an Insulin Resistance Model in Patients With Schizophrenia Receiving Atypical Antipsychotics
Paper: Genetic and Metabolite Variability in One-Carbon Metabolism Applied to an Insulin Resistance Model in Patients With Schizophrenia Receiving Atypical Antipsychotics. Kristen M. Ward, et al. Front Psychiatry. 2021;12:623143. PMC8185170, F1

Caption: Simplified One-Carbon Metabolism. Metabolites included in the model predicting log(HOMA-IR) concentration are indicated in purple, and the gene of interest is annotated within a yellow hexagon. In brief, the methionine cycle is involved in methyl-transferase reactions, the folate cycle is involved in purine synthesis, and the transsulfuration pathway culminates with formation of the antioxidant glutathione (). The figure was created with Biorender.com. MTHFR, methylenetetrahydrofolate reductase; THF, tetrahydrofolate.
